# KRT71
Organism: Homo sapiens
Identifier: Q3SY84
Protein name: Keratin, type II cytoskeletal 71

Regulation collected from pathway and interaction resources:
- Binding partners, no direction known: KRT15 [HuRI, IntAct; PMID 25416956, 32296183]; KRT31 [HuRI, IntAct; PMID 25416956, 32296183]; KRT38 [HuRI, IntAct; PMID 25416956, 32296183]; KRT40 [HuRI, IntAct; PMID 25416956, 32296183]

Intercellular roles and location: ecm, intracellular